A biochemical reaction

[Equation]
4-Cresol + Oxygen + NADPH + H+ <=> 4-Methylcatechol + NADP+ + H2O

[Compounds]
  H2O (C00001, H2O)
  NADPH (C00005, C21H30N7O17P3)
  NADP+ (C00006, C21H29N7O17P3)
  Oxygen (C00007, O2)
  H+ (C00080, H)
  4-Cresol (C01468, C7H8O)
  4-Methylcatechol (C06730, C7H8O2)

[Substrate-product pairs]
  NADPH / NADP+ (RC00001)
  4-Cresol / 4-Methylcatechol (RC00046)

The reaction described above: 4-cresol,NADPH:oxogen oxidoreductase (2-hydroxylating)
KEGG reaction R03568

[Enzymes]
  phenol 2-monooxygenase (NADPH) (EC 1.14.13.7)
